Dihydrotestosterone
Oryzias latipes, Comparative Toxicogenomics Database, MeSH D013196

Effects on cell and tissue processes:
- Dihydrotestosterone results in increased negative regulation of fertilization, in Ovum (PMID 33486801)
